MNXR105223: Lumped reaction for synthesis of pime

Reaction: H(+) (MNXM1) + pyruvate (MNXM23) + oxaloacetate (MNXM46) + 2 H2O (WATER) = heptanedioate (MNXM2555) + 3 O2 (MNXM735438)
Mass and charge balanced.
Compounds:
- H(+) (MNXM1; mnx:PROTON), H, charge 1, SMILES [H+]
- pyruvate (MNXM23; chebi:15361), C3H3O3, charge -1, SMILES CC(=O)C(=O)[O-]
- oxaloacetate (MNXM46; chebi:16452), C4H2O5, charge -2, SMILES O=C([O-])CC(=O)C(=O)[O-]
- H2O (WATER; mnx:WATER), H2O, charge 0, SMILES [H]O[H]
- heptanedioate (MNXM2555; chebi:36165), C7H10O4, charge -2, SMILES O=C([O-])CCCCCC(=O)[O-]
- O2 (MNXM735438; chebi:15379), O2, charge 0, SMILES O=O

The same reaction in each source database:
- BiGG X00002 (Lumped reaction for synthesis of pime): 3 O2 O2 + Pimelate = H+ + 2 H2O H2O + Oxaloacetate + Pyruvate
- ModelSEED rxn10008 (Lumped reaction for synthesis of pime; X00002): 2 H2O + Pyruvate + Oxaloacetate + H+ = 3 O2 + Pimelate
